OptFlux repository model iMA871: Glucan Biosynthesis
Organism: an organism that the file does not name
4 reactions and 8 genes.

1. 1,3-beta-Glucan synthase (288), EC 2.4.1.34
   UDP-glucose_C15H24N2O17P2 -> UDP_C9H14N2O12P2 + 1,3-beta-D-Glucan  (cytoplasm)
   Genes: g54934

2. 1,4-alpha-Glucan branching enzyme (289), EC 2.4.1.18
   UDP-glucose_C15H24N2O17P2 -> 1,4-alphaglucan + UDP_C9H14N2O12P2  (cytoplasm)
   Genes: g211162

3. 1,3-alpha-Glucan (Pseudonigeran) synthase (290), EC 2.4.1.-
   UDP-glucose_C15H24N2O17P2 -> Pseudonigeran (1,3-alpha-glucan) + UDP_C9H14N2O12P2  (cytoplasm)
   Genes: (((((g46621 or g36809) or g55204) or g54378) or g212915) or g211162) or g40878

4. 1,3-alpha-1,4-alpha-Glucan (Nigeran) synthase (291), EC 2.4.1.-
   UDP-glucose_C15H24N2O17P2 -> Nigeran (alpha-1,3-Glucose-alpha-1,4-Glucose) + UDP_C9H14N2O12P2  (cytoplasm)
   Genes: (((((g46621 or g36809) or g55204) or g54378) or g212915) or g211162) or g40878

Genes: g54934, g211162, g46621, g36809, g55204, g54378, g212915, g40878